Organism: Homo sapiens
Source: CORUM
Purification: cosedimentation in solution
Reference: PMID 16325183

Subunits (5):
- ASB1 (ankyrin repeat and SOCS box containing 1): Ankyrin repeat and SOCS box protein 1
- CUL5 (cullin 5): Cullin-5
- ELOB (elongin B): Elongin-B
- ELOC (elongin C): Elongin-C
- RNF7 (ring finger protein 7): RING-box protein 2

Complex: Ubiquitin E3 ligase (ASB1, TCEB1, TCEB2, CUL5, RNF7)
Ubiquitin E3 ligases covalently attach ubiquitin to a lysine residue on a target protein. Polyubiquitination marks proteins for degradation by the proteasome. The presence of Elongin BC was predicted by the authors but has not been shown experimentally.
Synonyms: Asb1-Elongin BC-Cul5-Rbx2 complex
Functions: protein binding; ubiquitin-dependent protein catabolic process; protein ubiquitination
